Pathway figure: Osteocyte Dysfunction in Joint Homeostasis and Osteoarthritis
Paper: Osteocyte Dysfunction in Joint Homeostasis and Osteoarthritis. Lanlan Zhang, et al. Int J Mol Sci. 2021 Jun;22(12):6522. PMC8233862, F4
Possible Homo sapiens genes, matched automatically to the figure's text: IGF1, MSC, MTOR
Possible Mus musculus genes, matched automatically to the figure's text: Igf1, Msc, Mtor

Caption: Insulin-like growth factor 1 (Igf1) signaling in the crosstalk between osteocytes and chondrocytes. Mechanical loading regulates Igf1 expressions by osteocytes and chondrocytes differently. Inhibition of miR-29b-3p production by osteocytes can increase Igf1 expression. Meanwhile, elevated reactive oxygen species (ROS) production by chondrocytes can suppress Igf1 expression. Igf1 also regulates sclerostin expression, chondrocyte hypertrophy, and osteogenic differentiation of MSCs through the PI3K/AKT/mTOR pathway.
